Organism: Homo sapiens
Source: UniProt tissue, tissue

Members (12):
- KRTAP10-4, KRTAP5-1, KRTAP5-10, KRTAP5-11, KRTAP5-2, KRTAP5-3, KRTAP5-4, KRTAP5-5, KRTAP5-6, KRTAP5-7, KRTAP5-8, KRTAP5-9

Category: Hair root